Organism: Cupriavidus necator (strain ATCC 17699 / DSM 428 / KCTC 22496 / NCIMB 10442 / H16 / Stanier 337) (Ralstonia eutropha)

Member: 2-carboxy-L-lyxonate decarboxylase, gene clxD (H16_B0216), UniProt Q0K4Q7, EC 4.1.1.-
  2-carboxy-L-lyxonate + H(+) => L-lyxonate + CO2 [RHEA:64216] PMID:31917558
  Cofactors: NAD(+), a divalent metal cation
  Evidence for the pathway: experimental (PMID:31917558)
Member: 2-carboxy-L-lyxonolactonase, gene clxL (H16_B1219), UniProt Q0K1W5, EC 3.1.1.-
  2-carboxy-L-lyxonolactone + H2O => 2-carboxy-L-lyxonate + H(+) [RHEA:70335] PMID:31917558
  Evidence for the pathway: experimental (PMID:31917558)
Member: L-dehydroascorbate lactonase, gene dhaL (H16_A3012), UniProt Q0K7D4, EC 3.1.1.-
  L-dehydroascorbate + H2O => 2,3-dioxo-L-gulonate [RHEA:70299] PMID:31917558
  Cofactors: a divalent metal cation
  Evidence for the pathway: experimental (PMID:31917558)
Member: 2,3-diketo-L-gulonate mutase, gene dkgM (H16_B1217), UniProt Q0K1W7
  2,3-dioxo-L-gulonate => 2-carboxy-L-lyxonolactone [RHEA:70323] PMID:31917558
  Function: Cyclase involved in an L-ascorbate catabolic pathway that produces 2-oxoglutarate (PubMed:31917558). Catalyzes the conversion of 2,3-diketo-L-gulonate (DKG) to 2-carboxy-L-lyxonolactone (Clx lactone) (PubMed:31917558).
  Evidence for the pathway: experimental (PMID:31917558)
Member: 2-dehydro-3-deoxy-L-arabinonate dehydratase, gene kdlD (H16_B0213), UniProt Q0K4R0, EC 4.2.1.43
  2-dehydro-3-deoxy-L-arabinonate => 2,5-dioxopentanoate + H2O [RHEA:17201] PMID:31917558
  Evidence for the pathway: experimental (PMID:31917558)
Member: Alpha-ketoglutaric semialdehyde dehydrogenase, gene kgsD (H16_B0212), UniProt Q0K4R1, EC 1.2.1.26
  2,5-dioxopentanoate + NADP(+) + H2O => 2-oxoglutarate + NADPH + 2 H(+) [RHEA:11296] PMID:31917558
  2,5-dioxopentanoate + NAD(+) + H2O => 2-oxoglutarate + NADH + 2 H(+) [RHEA:47152] PMID:31917558
  Function: Dehydrogenase involved in an L-ascorbate catabolic pathway that produces 2-oxoglutarate (PubMed:31917558). Catalyzes the oxidation of 2,5-dioxopentanoate (alpha-ketoglutarate semialdehyde or Kgs) to form 2-oxoglutarate, an intermediate in the citric acid cycle (Probable).
  Evidence for the pathway: experimental (PMID:31917558)
Member: Probable L-ascorbate oxidoreductase, gene laaO (H16_A3010), UniProt Q0K7D6
  Cofactors: heme b
  Location: Cell inner membrane; Multi-pass membrane protein
  Function: Probable oxidoreductase involved in an L-ascorbate catabolic pathway that produces 2-oxoglutarate (PubMed:31917558). Probably catalyzes the oxidation of L-ascorbate to form dehydro-L-ascorbate (DHA) (Probable).
  Evidence for the pathway: experimental (PMID:31917558)
Member: L-lyxonate dehydratase, gene lyxD (H16_B0217), UniProt Q0K4Q6, EC 4.2.1.176
  L-lyxonate => 2-dehydro-3-deoxy-L-arabinonate + H2O [RHEA:62436]
  Cofactors: Mg(2+)
  Function: Dehydratase involved in an L-ascorbate catabolic pathway that produces 2-oxoglutarate (PubMed:31917558). Catalyzes the dehydration of L-lyxonate to form 2-dehydro-3-deoxy-L-arabinonate (Kdl) (Probable).
  Evidence for the pathway: experimental (PMID:31917558)

Pathway: L-ascorbate degradation (cofactor degradation) in Cupriavidus necator (strain ATCC 17699 / DSM 428 / KCTC 22496 / NCIMB 10442 / H16 / Stanier 337) (Ralstonia eutropha).
